# RNA degradation
KEGG reference pathway map03018
Class: Genetic Information Processing > Folding, sorting and degradation

The correct processing, quality control and turnover of cellular RNA molecules are critical to many aspects in the expression of genetic information. In eukaryotes, two major pathways of mRNA decay exist and both pathways are initiated by poly(A) shortening of the mRNA. In the 5' to 3' pathway, this is followed by decapping which then permits the 5' to 3' exonucleolytic degradation of transcripts. In the 3' to 5' pathway, the exosome, a large multisubunit complex, plays a key role. The exosome exists in archaeal cells, too. In bacteria, endoribonuclease E, a key enzyme involved in RNA decay and processing, organizes a protein complex called degradosome. RNase E or R interacts with the phosphate-dependent exoribonuclease polynucleotide phosphorylase, DEAD-box helicases, and additional factors in the RNA-degrading complex.

Interactions and regulation (gene names of Homo sapiens (human)):
Key: -> activation, -| inhibition, => induced expression, =| repressed expression, --- binding, -+- dissociation, ..> indirect effect, -/- lost interaction, ... state change.
PAN2 --- PAN3
PABPC4L group (PABPC4L, PABPC5, PABPC1, PABPC1L2A, PABPC3, PABPC1L2B, PABPC1L, PABPC4) --- TOB1 group (TOB1, TOB2, BTG3, BTG4, BTG1, BTG2)
PABPC4L group -> PAN3 (binding/association)
PABPC4L group -> CNOT7/CNOT8

Orthologs on the map:
6-phosphofructokinase 1 (pfkA, PFK, K00850) [EC 2.7.1.11]: human PFKL, PFKM, PFKP; budding yeast PFK1, PFK2; E. coli pfkA
polyphosphate kinase (ppk1, K00937) [EC 2.7.4.1]: E. coli ppk
polyribonucleotide nucleotidyltransferase (pnp, PNPT1, K00962) [EC 2.7.7.8]: human PNPT1; E. coli pnp
poly(A) polymerase (pcnB, K00970) [EC 2.7.7.19]: E. coli pcnB
poly(A)-specific ribonuclease (PARN, PNLDC1, K01148) [EC 3.1.13.4]: human PNLDC1, PARN
enolase 1/2/3 (ENO1_2_3, eno, K01689) [EC 4.2.1.11]: human ENO1, ENO2, ENO3; budding yeast ENO1, ENO2, ERR3, ERR1, ERR2; E. coli eno
non-canonical poly(A) RNA polymerase PAPD5/7 (PAPD5_7, TRF4, K03514) [EC 2.7.7.19]: human TENT4A, TENT4B; budding yeast PAP2
transcription termination factor Rho (rho, K03628): E. coli rho
ATP-dependent DNA helicase RecQ (recQ, K03654) [EC 5.6.2.4]: E. coli recQ
host factor-I protein (hfq, K03666): E. coli hfq
exosome complex component RRP45 (RRP45, EXOSC9, K03678): human EXOSC9; budding yeast RRP45
exosome complex component RRP4 (RRP4, EXOSC2, K03679): human EXOSC2; budding yeast RRP4
exosome complex component RRP40 (RRP40, EXOSC3, K03681): human EXOSC3; budding yeast RRP40
ATP-dependent RNA helicase RhlB (rhlB, K03732) [EC 5.6.2.7]: E. coli rhlB
molecular chaperone DnaK (dnaK, HSPA9, K04043): human HSPA9; budding yeast ECM10, SSC1, SSQ1; E. coli dnaK
chaperonin GroEL (groEL, HSPD1, K04077) [EC 5.6.1.7]: human HSPD1; budding yeast TCM62, HSP60; E. coli groL
ATP-dependent RNA helicase DeaD (deaD, cshA, K05592) [EC 5.6.2.7]: E. coli deaD
exosome complex component CSL4 (CSL4, EXOSC1, K07573): human EXOSC1; budding yeast CSL4
ribonuclease E (rne, K08300) [EC 3.1.26.12]: E. coli rne
putative (di)nucleoside polyphosphate hydrolase (nudH, K08311) [EC 3.6.1.-]: E. coli rppH
CCR4-NOT transcription complex subunit 4 (CNOT4, NOT4, K10643) [EC 2.3.2.27]: human CNOT4; budding yeast MOT2
exosome complex component RRP41 (RRP41, EXOSC4, K11600): human EXOSC4; budding yeast SKI6
ATP-dependent RNA helicase RhlE (rhlE, K11927) [EC 5.6.2.7]: E. coli rhlE
PAB-dependent poly(A)-specific ribonuclease subunit 2 (PAN2, K12571) [EC 3.1.13.4]: human PAN2; budding yeast PAN2
PAB-dependent poly(A)-specific ribonuclease subunit 3 (PAN3, K12572): human PAN3; budding yeast PAN3
ribonuclease R (rnr, vacB, K12573) [EC 3.1.13.1]: E. coli rnr
ribonuclease J (rnj, K12574) [EC 3.1.-.-]
CCR4-NOT transcription complex subunit 3 (CNOT3, NOT3, K12580): human CNOT3; budding yeast NOT3, NOT5
CCR4-NOT transcription complex subunit 7/8 (CNOT7_8, CAF1, K12581): human CNOT7, CNOT8; budding yeast POP2
m7GpppX diphosphatase (DCPS, DCS, K12584) [EC 3.6.1.59]: human DCPS; budding yeast DCS1
exosome complex exonuclease DIS3/RRP44 (DIS3, RRP44, K12585) [EC 3.1.13.-]: human DIS3; budding yeast DIS3
exosome complex component RRP43 (RRP43, EXOSC8, K12586): human EXOSC8; budding yeast RRP43
exosome complex component MTR3 (MTR3, EXOSC6, K12587): human EXOSC6; budding yeast MTR3
exosome complex component RRP42 (RRP42, EXOSC7, K12589): human EXOSC7; budding yeast RRP42
exosome complex component RRP46 (RRP46, EXOSC5, K12590): human EXOSC5; budding yeast RRP46
exosome complex exonuclease RRP6 (RRP6, EXOSC10, K12591) [EC 3.1.13.-]: human EXOSC10; budding yeast RRP6
exosome complex protein LRP1 (C1D, LRP1, K12592): human C1D; budding yeast LRP1
M-phase phosphoprotein 6, animal type (MPHOSPH6, MPP6, K12593): human MPHOSPH6
M-phase phosphoprotein 6, fungi type (MPP6, K12594): budding yeast MPP6
superkiller protein 7 (SKI7, K12595): budding yeast SKI7
poly(A) RNA polymerase (TRF5, K12596): budding yeast TRF5
protein AIR1/2 (AIR1_2, K12597): human ZCCHC7; budding yeast AIR2, AIR1
ATP-dependent RNA helicase DOB1 (MTR4, SKIV2L2, K12598) [EC 5.6.2.6]: human MTREX; budding yeast MTR4
antiviral helicase SKI2 (SKI2, SKIV2L, K12599) [EC 5.6.2.6]: human SKIC2; budding yeast SKI2
superkiller protein 3 (SKI3, TTC37, K12600): human SKIC3; budding yeast SKI3
superkiller protein 8 (SKI8, K12601): budding yeast SKI8
WD repeat-containing protein 61 (WDR61, REC14, K12602): human SKIC8
CCR4-NOT transcription complex subunit 6 (CNOT6, CCR4, K12603) [EC 3.1.13.4]: human CNOT6L, CNOT6; budding yeast CCR4
CCR4-NOT transcription complex subunit 1 (CNOT1, NOT1, K12604): human CNOT1; budding yeast CDC39
CCR4-NOT transcription complex subunit 2 (CNOT2, NOT2, K12605): human CNOT2; budding yeast CDC36
CCR4-NOT transcription complex subunit 9 (RCD1, CNOT9, K12606): human CNOT9; budding yeast CAF40
CCR4-NOT transcription complex subunit 10 (CNOT10, K12607): human CNOT10
CCR4-NOT complex subunit CAF16 (CAF16, K12608): budding yeast CAF16
CCR4-NOT transcriptional complex subunit CAF120 (CAF120, K12609): budding yeast SKG3, CAF120
mRNA-decapping enzyme 1A (DCP1A, K12610) [EC 3.-.-.-]: human DCP1A
mRNA-decapping enzyme 1B (DCP1B, K12611) [EC 3.-.-.-]: human DCP1B
mRNA-decapping enzyme subunit 1 (DCP1, K12612): budding yeast DCP1
mRNA-decapping enzyme subunit 2 (DCP2, K12613) [EC 3.6.1.62]: human DCP2; budding yeast DCP2
ATP-dependent RNA helicase DDX6/DHH1 (DDX6, RCK, K12614) [EC 5.6.2.7]: human DDX6; budding yeast DHH1
enhancer of mRNA-decapping protein 3 (EDC3, K12615): human EDC3; budding yeast EDC3
enhancer of mRNA-decapping protein 4 (EDC4, K12616): human EDC4
DNA topoisomerase 2-associated protein PAT1 (PATL1, PAT1, K12617): human PATL1; budding yeast PAT1
5'-3' exoribonuclease 1 (XRN1, SEP1, K12618) [EC 3.1.13.-]: human XRN1; budding yeast XRN1
5'-3' exoribonuclease 2 (XRN2, RAT1, K12619) [EC 3.1.13.-]: human XRN2; budding yeast RAT1
U6 snRNA-associated Sm-like protein LSm1 (LSM1, K12620): human LSM1; budding yeast LSM1
U6 snRNA-associated Sm-like protein LSm2 (LSM2, K12621): human LSM2; budding yeast LSM2
U6 snRNA-associated Sm-like protein LSm3 (LSM3, K12622): human LSM3; budding yeast LSM3
U6 snRNA-associated Sm-like protein LSm4 (LSM4, K12623): human LSM4; budding yeast LSM4
U6 snRNA-associated Sm-like protein LSm5 (LSM5, K12624): human LSM5; budding yeast LSM5
U6 snRNA-associated Sm-like protein LSm6 (LSM6, K12625): human LSM6; budding yeast LSM6
U6 snRNA-associated Sm-like protein LSm7 (LSM7, K12626): human LSM7; budding yeast LSM7
U6 snRNA-associated Sm-like protein LSm8 (LSM8, K12627): human LSM8; budding yeast LSM8
polyadenylate-binding protein (PABPC, K13126): human PABPC4L, PABPC5, PABPC1, PABPC1L2A, PABPC3, PABPC1L2B, PABPC1L, PABPC4; budding yeast PAB1
ATP-dependent RNA helicase DHX36 (DHX36, RHAU, K14442) [EC 5.6.2.6]: human DHX36
protein Tob/BTG (TOB, K14443): human TOB1, TOB2, BTG3, BTG4, BTG1, BTG2
U8 snoRNA-decapping enzyme (NUDT16, K16855) [EC 3.6.1.62, 3.6.1.64]: human NUDT16
DIS3-like exonuclease 1 (DIS3L, K18681) [EC 3.1.13.-]: human DIS3L
ribonucrease Y (rny, K18682) [EC 3.1.-.-]
polyphosphate kinase (ppk2, K22468) [EC 2.7.4.34]

Related pathways:
mRNA surveillance pathway (map03015)

Cross-references:
GO: 0006401

References:
Houseley J and Tollervey D. The many pathways of RNA degradation. Cell 136:763-76 (2009) doi:10.1016/j.cell.2009.01.019
Buttner K et al. The exosome: a macromolecular cage for controlled RNA degradation. Mol Microbiol 61:1372-9 (2006) doi:10.1111/j.1365-2958.2006.05331.x
Schilders G et al. Cell and molecular biology of the exosome: how to make or break an RNA. Int Rev Cytol 251:159-208 (2006) doi:10.1016/S0074-7696(06)51005-8
Hartung S and Hopfner KP. The exosome, plugged. EMBO Rep 8:456-7 (2007) doi:10.1038/sj.embor.7400961
Carpousis AJ. The RNA degradosome of Escherichia coli: an mRNA-degrading machine assembled on RNase E. Annu Rev Microbiol 61:71-87 (2007) doi:10.1146/annurev.micro.61.080706.093440
Marcaida MJ et al. The RNA degradosome: life in the fast lane of adaptive molecular evolution. Trends Biochem Sci 31:359-65 (2006) doi:10.1016/j.tibs.2006.05.005
Condon C. Maturation and degradation of RNA in bacteria. Curr Opin Microbiol 10:271-8 (2007) doi:10.1016/j.mib.2007.05.008
PubMed ids linked to this entry: 16766188, 16939780, 16968219, 17447862, 17471261, 17560162, 19239894
